Regulon: CTA8 regulon (part 2 of 4)
Species: Candida albicans SC5314
Database: YEASTRACT+
Systematic name: C1_09170W_A
Product: stress-responsive transcription factor
Targets: 4865 genes: 1544 with DNA binding evidence, 4499 with expression evidence, 1178 with both
Sign: positive means that the factor raises the gene's expression

RT-PCR - wt vs TF mutant (indirect evidence; PMID 27889440). Strain SC5314. Condition: Low iron (YPD + BPS). Genes positively regulated (3):
ALS3, FTR2, SFU1

RT-PCR - wt vs TF mutant (indirect evidence; PMID 27889440). Strain SC5314. Condition: YPD 30.C. Genes positively regulated (1):
ALS3

RT-PCR - wt vs TF mutant (indirect evidence; PMID 27889440). Strain SC5314. Condition: Low iron (YPD + BPS). Genes negatively regulated (3):
CCC2, FTR1, SEF1

RT-PCR - wt vs TF mutant (indirect evidence; PMID 29590106). Strain SN250. Condition: Control, YPD, 30.C. Genes positively regulated (2):
BRG1, UME6

RT-PCR - wt vs TF overexpression (indirect evidence; PMID 29590106). Strain SN250. Condition: Control, YPD, 30.C. Genes positively regulated (2):
BRG1, UME6

RT-PCR - wt vs TF mutant (indirect evidence; PMID 29590106). Strain SN95. Condition: Control, YPD, 30.C. Genes positively regulated (1):
HSP90

RT-PCR - wt vs TF mutant (indirect evidence; PMID 30865631). Strain BWP17. Condition: YP-K growth at 25.C. Genes negatively regulated (1):
CWT1

RT-PCR - wt vs TF mutant (indirect evidence; PMID 30865631). Strain BWP17. Condition: YP-K growth at 25.C. Genes positively regulated (4):
FIG1, FUS1, MFA1, MFALPHA

RT-PCR - wt vs TF mutant (indirect evidence; PMID 30865631). Strain BWP17. Condition: YPD-K growth at 25.C. Genes positively regulated (4):
FIG1, FUS1, MFA1, MFALPHA

RT-PCR - wt vs TF mutant (indirect evidence; PMID 30865631). Strain BWP17. Condition: YPD-K growth at 25.C. Genes negatively regulated (1):
MTLA2

Microarray analysis - wt vs TF mutant (indirect evidence; PMID 19818013). Strain SC5314. Condition: YPD at 45oC. Genes positively regulated (90):
ASR1, C1_00330C_A, C1_01040W_A, C1_04780C_A, C1_05690C_A, YPK1, C1_11270W_A, C1_13600W_A, C1_14060W_A, C2_02040W_A, C2_04000C_A, CIS302, C2_07370W_A, C2_07440C_A, C2_09690C_A, C2_09980W_A, C3_01150C_A, C3_03130C_A, C3_06860C_A, C4_02770C_A, C4_04190C_A, C4_04230W_A, C4_04250W_A, C5_03780C_A, C6_02990W_A,
C6_03320W_A, C7_00240W_A, C7_00250C_A, C7_03830C_A, CDA2, CDC37, CDR11, CPR6, CR_00290W_A, CR_02270C_A, CR_03300C_A, CR_03860C_A, CR_03870W_A, SAP155, CR_09010C_A, CR_09190C_A, CR_09240C_A, CR_10280W_A, CR_10810C_A, CSP37, CTA26, CYR1, DFG10, EAF6, FDH1,
GIT2, GIT3, GLK1, GOR1, GRP2, HGT9, HSP104, HSP60, HSP70, HSP78, HSP90, IFD6, JEN2, LIP10, MDJ1, MDM10, MSI3, PDC11, PGA33, PMC1, POL93, PRN4, PSF1, RBT7, ROB1,
RPP1, RPS27A, RRN3, SBA1, SCH9, SEC72, SIS1, TLO10, TLO34, TPI1, TVP18, UTP13, VAC7, VRP1, YDJ1

RNA-seq analysis - TF Over-expression vs WT (indirect evidence; PMID 29590106). Strain CaLC5012. Condition: Grown in YPD medium at 30 ºC until mid-log phase (approximately 4 hours) in the absence/presence of  20 μg/mL of doxycycline. Transcription factor promotor switch to tetO in the absence versus presence of doxycycline. Genes positively regulated (1149):
AAF1, ABP1, ACE2, ADAEC, ADE13, ADE17, ADE2, ADE5,7, ADE6, ADE8, ADH1, ADH5, ADK1, VIP1, AFT2, AGE1, AGO1, AGP2, AHA1, ALO1, ALS1, ALS3, ALS5, APE2, ARF2,
ARF3, ARH2, ARL1, ARO10, ARP8, ASC1, ASE1, ASH1, ATO1, ATO2, ATO9, ATP16, ATP2, ATP5, AUR1, AVT1, AYR2, BBC1, BCR1, BFA1, BLP1, BMH1, BMT6, BNA4, BOI2,
BRG1, BUB3, BUD14, BUD6, BUD7, C1_00100C_A, C1_00210C_A, C1_00330C_A, C1_00410C_A, C1_00420W_A, ATG18, C1_00450C_A, C1_00530C_A, C1_00880W_A, KRP1, C1_01250W_A, C1_01360C_A, C1_01490W_A, NRI2, C1_01840C_A, C1_01890C_A, C1_01930W_A, C1_02100W_A, C1_02210W_A, C1_02240W_A,
C1_02320C_A, C1_02650W_A, RSC2, C1_02760W_A, C1_02770W_A, C1_02780W_A, C1_02800W_A, C1_02850W_A, C1_02890C_A, C1_03120W_A, ARP7, C1_03370W_A, C1_03460C_A, C1_03510C_A, C1_03620C_A, C1_03750W_A, C1_04180W_A, BST1, C1_04220C_A, C1_04620W_A, C1_04980C_A, C1_05160C_A, C1_05370C_A, C1_05490C_A, C1_05540C_A,
C1_05610W_A, C1_05720W_A, RSC9, C1_05900W_A, C1_05920W_A, C1_06500W_A, C1_06560W_A, C1_06700W_A, C1_06840C_A, C1_06890C_A, C1_07040C_A, C1_07100C_A, C1_07160C_A, C1_07340W_A, C1_07530W_A, C1_07810C_A, NUO4, C1_08240C_A, C1_08350C_A, C1_08390C_A, C1_08470W_A, YPK1, C1_08680C_A, C1_08760W_A, C1_08770W_A,
C1_08800W_A, C1_08900W_A, C1_09320C_A, C1_09520C_A, C1_09610W_A, C1_09820C_A, CUB1, C1_10090C_A, C1_10280C_A, C1_10350C_A, C1_10410W_A, TCB1, C1_10750C_A, C1_10820C_A, C1_10840C_A, C1_11080W_A, C1_11140W_A, C1_11270W_A, C1_11280W_A, C1_11320C_A, C1_11580W_A, C1_11670W_A, C1_11720W_A, C1_11730W_A, C1_11850W_A,
C1_11860W_A, C1_11930W_A, CWP419, C1_12740W_A, C1_13100W_A, C1_13260W_A, CGA1, C1_14090W_A, C1_14200W_A, RSC8, C1_14350W_A, C1_14520W_A, C2_00060C_A, C2_00110W_A, PRP18, C2_00320W_A, C2_00400C_A, C2_00420W_A, RSC58, C2_00590W_A, C2_00690W_A, C2_00760C_A, ENT2, C2_01420C_A, C2_01680C_A,
C2_02000W_A, C2_02050C_A, C2_02260W_A, C2_02390W_A, C2_02870W_A, C2_02930C_A, C2_03020C_A, C2_03140C_A, C2_03260W_A, C2_03340W_A, C2_03360W_A, C2_03460C_A, C2_03530W_A, C2_03760C_A, C2_03780C_A, C2_03800C_A, C2_03830W_A, C2_03900C_A, SNF6, C2_04080W_A, C2_04180C_A, RIM111, CWR1, C2_04490W_A, C2_04620W_A,
C2_04780W_A, C2_04850C_A, C2_05170W_A, C2_05410W_A, C2_05570C_A, C2_05640W_A, C2_05710C_A, OSH4, C2_05770W_A, C2_05800C_A, C2_05820W_A, C2_06520C_A, CIS302, C2_06560W_A, C2_06570C_A, SKY2, C2_06920C_A, C2_07010W_A, HSH49, SNF12, C2_07180W_A, C2_07290W_A, C2_07370W_A, C2_07390C_A, C2_07420W_A,
C2_07550W_A, C2_07650C_A, C2_07720C_A, C2_08100W_A, YCK22, C2_08320C_A, C2_08330W_A, C2_08380C_A, C2_08390W_A, FPK1, C2_08910C_A, C2_08920W_A, C2_08950W_A, C2_09100C_A, C2_09420W_A, C2_09710C_A, C2_09820W_A, C2_09870W_A, C2_10680W_A, C3_00130C_A, C3_00450C_A, C3_00680C_A, C3_00730W_A, C3_00790W_A, EIS1,
C3_01180C_A, C3_01190C_A, C3_01210C_A, C3_01260C_A, C3_01510W_A, C3_01540W_A, C3_01690W_A, PAL1, C3_01900C_A, C3_01940C_A, C3_02030W_A, C3_02120W_A, C3_02410C_A, C3_02710W_A, C3_02790W_A, C3_02880W_A, C3_03020W_A, C3_03160C_A, C3_03670W_A, QCR6, C3_04190W_A, C3_04590W_A, C3_04690C_A, C3_04810C_A, C3_05120C_A,
C3_05250C_A, C3_05290C_A, C3_05450C_A, C3_05680W_A, C3_05880C_A, C3_05990C_A, C3_06140W_A, C3_06270C_A, C3_06440W_A, C3_06550C_A, C3_06560W_A, C3_06700C_A, C3_07430W_A, C3_07450C_A, C3_07460W_A, EVP1, PRP19, C3_07670W_A, C3_07850W_A, C3_07910W_A, C3_07920W_A, VMA6, C4_00260W_A, C4_00410W_A, C4_00470C_A,
C4_00580W_A, C4_00590C_A, C4_00840W_A, C4_01020C_A, C4_01710C_A, C4_01720C_A, C4_01800W_A, C4_01860C_A, C4_01910W_A, C4_02110W_A, C4_02780W_A, C4_02860W_A, C4_02920W_A, C4_03000C_A, C4_03190W_A, C4_03200C_A, AIF1, C4_03600C_A, C4_03720C_A, C4_04240C_A, C4_04350W_A, C4_04380C_A, C4_04390W_A, OMA1, C4_04560C_A,
C4_04620C_A, C4_04660C_A, C4_04720W_A, C4_04870C_A, C4_04920W_A, C4_05080C_A, C4_05390W_A, C4_05900C_A, C4_06140C_A, C4_06710W_A, C4_06740C_A, RVB1, C4_07080C_A, C4_07140W_A, C4_07170C_A, C5_00100C_A, C5_00150C_A, C5_00170W_A, C5_00230C_A, C5_00390C_A, C5_00400C_A, C5_00800C_A, C5_00840W_A, C5_01070C_A, C5_01090C_A,
C5_01190W_A, C5_01220W_A, C5_01290C_A, C5_01530C_A, C5_01540W_A, C5_01550C_A, C5_02010C_A, C5_02190C_A, OPY1, C5_02500C_A, C5_02640W_A, C5_02680W_A, C5_02780W_A, SPT8, C5_03100C_A, C5_03170C_A, LSM7, C5_03430W_A, C5_03550W_A, C5_04170W_A, C5_04300C_A, C5_04410C_A, C5_04420W_A, C5_04480C_A, C5_04720C_A,
C5_04900C_A, C5_04960W_A, C5_05200C_A, C5_05210W_A, COR1, C6_00080C_A, C6_00090W_A, C6_00290W_A, C6_00380C_A, C6_00390W_A, C6_00400C_A, C6_00660C_A, C6_00760W_A, C6_00800C_A, C6_00890W_A, C6_00940C_A, C6_01210W_A, C6_01220C_A, C6_01560W_A, C6_01980C_A, C6_02020C_A, SLM2, C6_02090C_A, C6_02280W_A, C6_02330W_A,
C6_02490C_A, C6_02620C_A, C6_02760W_A, C6_02810C_A, C6_02990W_A, C6_03290W_A, C6_03390W_A, C6_03550C_A, C6_03950C_A, C6_03960W_A, C6_04250W_A, C6_04290W_A, C6_04480C_A, C6_04560W_A, C7_00070C_A, C7_00190W_A, C7_00230W_A, C7_00250C_A, C7_00300W_A, C7_00340C_A, C7_00380W_A, C7_00420C_A, CTR9, C7_00910C_A, C7_01000C_A,
MSC3, C7_01230C_A, C7_01610W_A, C7_01650W_A, C7_01930C_A, C7_02220C_A, C7_02610C_A, C7_02780W_A, C7_02850W_A, C7_03030W_A, C7_03160W_A, C7_03200C_A, C7_03410C_A, C7_03480W_A, C7_03980W_A, C7_04210C_A, CAF16, CAN3, CAP1, CAP4, CAR2, CBF1, CBK1, CBP1, CCP1,
CCT2, CCT3, CCT5, CCT6, CCT8, CCW14, CDC10, CDC11, CDC12, CDC14, CDC19, CDC34, CDC37, CDC4, CDC47, CDC5, CDC50, CDC73, CDR1, CDR4, CET1, CGT1, CHL4, CHS1, CHS5,
CHT1, CHT2, CHT3, CIRT4B, CLB2, CLB4, CMK1, CNT, COF1, COG4, COQ3, COQ4, COQ5, COX15, COX4, COX5, CPH1, CPH2, CPR6, CRG1, CRH11, CRK1, CRN1, CRP1, CR_00130C_A,
CR_00160C_A, CR_00280C_A, CR_00350W_A, CR_00750C_A, CR_00910W_A, CR_01100C_A, TAF10, NNF1, CR_01420W_A, CR_01490C_A, CR_02100C_A, FRK1, CR_02390W_A, CR_02670C_A, CR_03020C_A, CR_03250C_A, CR_03310C_A, CR_03320C_A, CR_03340C_A, CR_03410W_A, CR_03530W_A, CR_03730C_A, CR_03760W_A, CR_03860C_A, CR_03870W_A,
CR_03980W_A, CR_04020C_A, CR_04390C_A, CR_04450C_A, CR_04580W_A, CR_05030W_A, SAP155, CR_05440W_A, CR_05680C_A, MDM36, CR_05760C_A, CR_05840W_A, CR_06090W_A, CR_06290C_A, HRD1, CR_07120C_A, CR_07140C_A, CR_07160C_A, CR_07220C_A, CR_07460C_A, CR_07470W_A, CR_07480W_A, CR_07680C_A, CR_07690W_A, CR_07760W_A,
CR_08130W_A, CR_08190W_A, CR_08290W_A, CR_08300C_A, CR_08330W_A, CR_08410W_A, CR_08420W_A, CR_08550W_A, UBC9, CR_08640C_A, CR_08650C_A, CR_08710W_A, CR_08930C_A, CR_09190C_A, CR_09240C_A, UBC7, CR_09410W_A, CR_09440C_A, CR_09530C_A, GNP2, CR_09930W_A, CR_09990W_A, CR_10060W_A, CR_10280W_A, CR_10400W_A,
CSA1, CSE4, CSH3, CST20, CTA4, CTA7, CTA8, CTA9, CYK3, CYP1, CYT1, CZF1, DAD1, DAD3, DAG7, DAK2, DAP1, DAP2, DCK1, DCP2, DCW1, DEF1, DES1, DHH1, DIP5,
DOG1, DOT5, DOT6, DPB4, DPP1, DPP2, DTD2, DUG3, DUO1, EAF6, EBP1, ECE1, ECM14, ECM21, ECM331, ECM4, EFG1, EHT1, EMC9, ENA21, ENG1, ENO1, ENT3, ERG1, ERG10,
ERG11, ERG13, ERG24, ERG251, ERG26, ERG3, ERG4, ERG5, ERG6, ERG7, ERO1, ERV46, FAD2, FAV2, FBA1, FCR3, FCY2, FCY21, FEN12, FET34, FET99, FGR16, FGR22, FGR29, FGR41,
FKH2, FLC3, FRP3, FRP6, FTR2, GAC2, GAD1, GAP4, GAP5, GBP2, GCA1, GCF1, GCN20, GCV2, GDB1, GDE1, GDI1, GDS1, GGA2, GIM5, GIN4, GIS2, GIT1, GIT2, GLC3,
GLC7, GLK1, GLK4, GLX3, GNP1, GPA2, GPD1, GPD2, GPH1, GPI8, GPM1, GPM2, GPX1, GPX2, GPX3, GRP2, GRR1, GSH2, GSY1, GUT2, HAP43, HAP5, HAS1, HBR1, HCH1,
HCM1, HDA1, HEM13, HEM14, HEX3, HGC1, HGT1, HGT20, HGT6, HGT7, HHO1, HHT21, HIP1, HMG1, HMO1, HMS1, HOF1, HOG1, HOL4, HRK1, HSL1, HSP21, HSP60, HSP70, HSP78,
HSP90, HST3, HST7, HTA2, HTA3, HTB1, HTS1, HWP1, HXK2, HYM1, HYR3, IDH2, IFA14, IFE2, IFF9, IHD1, IHD2, INT1, IPP1, IQG1, IRO1, ISN1, ITR1, KEM1, KGD2,
KIC1, KIN2, KIP4, KIS1, KIS2, KRE30, KRE6, KSR1, LAB5, LAP3, LAT1, LCB2, LHS1, LMO1, LPI9, LSC1, LSC2, LSM6, LSP1, LTE1, MAE1, MAF1, MBP1, MCM1, MCM6,
MSC7, MCT1, MDG1, MDH1-3, MDJ1, MDR1, MED15, MED18, MED3, MET6, MGE1, MHP1, MIA40, MIS11, MIT1, MKK2, MLP1, MMD1, MNL1, MNN12, MNN14, MNN21, MNN22, MNR2, MOB1,
MOB2, MP65, C5_01700W_A, MRF1, MRS4, MSB1, MSB2, MSI3, MSN5, MSO1, MUP1, MUQ1, MVD, NAB3, NAT4, NAT5, NBP35, NCE102, NCE4, NCP1, NDE1, NHP6A, NHX1, NIF3, NOT5,
NPL3, NPL6, NPR1, NRM1, NSP1, NTH1, NUC2, NUO1, NUO2, NUP, OFD1, OLE1, OLE2, OPT1, ORC1, OSM1, PAN1, PBP2, PBS2, PCL2, PCL7, PCT1, PDA1, PDC11, PDC12,
PDK2, PDR16, PDR17, PDX1, PDX3, PEX14, PEX19, PEX4, PFK1, PFK2, PFK26, PGA10, PGA26, PGA32, PGA38, PGA4, PGA45, PGA48, PGA53, PGA54, PGA59, PGA6, PGA62, PGA63, PGI1,
PGK1, PGM2, PHM5, PHM7, PHO113, PHO15, PHO23, PHO4, PHO84, PHO87, PHR1, PIL1, PIN3, PIR1, PKH2, PKH3, PLB3, PLB4.5, PLB5, PLC2, PLD1, PMI1, POL93, POR1, POS5,
PPH21, PPT1, PRD1, PRN4, PSD1, PSP1, PST3, PTC4, PTC5, PTC6, PTK2, PTR22, PUT2, QCR9, QDR1, RAC1, RAD32, RAD54, RAM2, RAS1, RAX1, RBE1, RBF1, RBT1, RBT4,
RCA1, RCK2, RCT1, RFG1, RFX2, RHO3, RHR2, RIB1, RIB3, RIM11, RIM9, RIP1, RNH1, RNR21, RNR22, ROA1, ROB1, ROM2, ROT1, RPB7, RPL10, RPL11, RPL12, RPL13, RPL14,
RPL15A, RPL16A, RPL18, RPL19A, RPL2, RPL20B, RPL21A, RPL23A, RPL24A, RPL25, RPL27A, RPL28, RPL29, RPL3, RPL30, RPL37B, RPL38, RPL39, RPL40B, RPL42, RPL43A, RPL4B, RPL5, RPL6, RPL82,
RPL8B, RPP0, RPP1A, RPP1B, RPP2A, RPS1, RPS10, RPS14B, RPS15, RPS16A, RPS17B, RPS18, RPS19A, RPS20, RPS21, RPS23A, RPS24, RPS25B, RPS26A, RPS27, RPS28B, RPS42, RPS4A, RPS5, RPS6A,
RPS7A, RPS8A, RPS9B, RSP5, RSR1, RTG3, RTS1, RUB1, RVB2, RVS167, SAM2, SAP9, SBA1, SBP1, SCS7, SCW11, SDC1, SDH4, SDS22, SDS24, SEC10, SEC2, SEC3, SEC65, SEO1,
SEP7, SET3, SFH5, SFL2, SGO1, SGT2, SHM2, SIS1, SKI2, SKO1, SLA1, SLC1, SLD1, KER1, SMF3, SMI1, SNF2, SNF5, SNG4, SOD5, SPA2, SPO7, SPT23, SPT3, SPT5,
SRD1, SRV2, SSA2, SSB1, SSC1, SSN6, SSO2, SSU81, SSZ1, STB3, STF2, STI1, STP1, STP2, SUN41, SUP35, SUR2, SUR7, SWC4, SWE1, SWI4, SWI6, SYG1, TAF14, TAF4,
TCC1, TCP1, TDH3, TEC1, TEM1, TIF11, TIF3, TIF35, TIM17, TIM44, TIM50, TIP20, TOM40, TOS1, TOS4, TPI1, TPK2, TPM2, TPS2, TRR1, TRS20, TSA1B, TUB1, TUP1, UBA4,
UBP13, UCF1, UGA11, ULP1, ULP2, UME6, UPC2, URA1, VAC7, VAC8, VAM3, VAN1, VCX1, VMA2, VPH1, VPH2, VPS20, VTC3, VTC4, WOR1, WOR2, WOR3, WOR4, WSC2, WSC4,
XKS1, XYL2, YAE1, YCK2, YCP4, YHB1, YKE2, YMX6, YPS7, YRB1, YST1, YTH1, YUH2, YVC1, ZCF20, ZCF21, ZCF25, ZCF28, ZCF3, ZCF35, ZDS1, ZRT2, ZSF1, ZUO1

RNA-seq analysis - TF Over-expression vs WT (indirect evidence; PMID 29590106). Strain CaLC5012. Condition: Grown in YPD medium at 30 ºC until mid-log phase (approximately 4 hours) in the absence/presence of  20 μg/mL of doxycycline. Transcription factor promotor switch to tetO in the absence versus presence of doxycycline. Genes negatively regulated (975):
AAP1, ACB1, ACO2, AGC1, AGP3, ALD6, ALK8, ALT1, AMO2, ANT1, AOX2, APL2, APL5, ARG1, ARG2, ARG3, ARG5,6, ARG8, ARO3, ARO4, ARO8, ARO80, ARV1, ATF1, ATG1,
ATG9, ATM1, ATO5, ATP6, ATP9, ATS1, AUT7, BAT21, BAT22, BGL22, BIO32, BLM3, BMT3, BMT4, BMT7, BMT9, BTA1, BUL4, C1_00570C_A, C1_00700W_A, C1_00830W_A, C1_00860W_A, C1_01180C_A, C1_01610C_A, C1_01620C_A,
C1_01720C_A, C1_01970W_A, C1_02500W_A, MNN43, PMP5, C1_02730W_A, C1_02900C_A, C1_03260W_A, C1_03330C_A, C1_03470C_A, C1_03580W_A, C1_03660W_A, IFD1, C1_04270C_A, C1_04350C_A, C1_04460C_A, REC8, C1_04800C_A, C1_04930C_A, C1_04940C_A, C1_05230W_A, C1_05330C_A, C1_05380C_A, C1_05440C_A, C1_05450W_A,
C1_05480C_A, C1_05690C_A, C1_05730W_A, C1_05970W_A, C1_05990C_A, C1_06000W_A, C1_06160W_A, C1_06220C_A, C1_06300W_A, C1_06310W_A, C1_06340W_A, C1_06430C_A, C1_06620C_A, C1_06830W_A, C1_06860W_A, C1_06910C_A, C1_07220W_A, C1_07480C_A, C1_07610C_A, C1_07940W_A, C1_08530W_A, C1_08830C_A, C1_08960W_A, C1_08970W_A, C1_09000W_A,
C1_09300C_A, C1_09310C_A, C1_09340C_A, C1_09500W_A, C1_09550W_A, C1_09560C_A, C1_09930W_A, C1_09980C_A, HNV1, C1_10060C_A, C1_10110W_A, C1_10130W_A, C1_10240C_A, C1_10250C_A, C1_10340W_A, C1_10520W_A, C1_10570C_A, C1_10590W_A, C1_10730W_A, C1_10850W_A, C1_11150W_A, C1_11180C_A, C1_11370C_A, C1_11610C_A, C1_11780W_A,
C1_11790W_A, C1_11890W_A, C1_11950W_A, C1_11960C_A, C1_12000C_A, C1_12040W_A, C1_12090C_A, C1_12140W_A, C1_12180C_A, C1_12240C_A, C1_12330W_A, C1_12470W_A, MMS2, C1_12700W_A, C1_12840W_A, C1_12910W_A, C1_12930C_A, C1_12940C_A, C1_12950W_A, C1_12980W_A, C1_12990W_A, C1_13000W_A, C1_13180W_A, C1_13430C_A, C1_13500C_A,
C1_13650C_A, C1_14020W_A, C1_14030W_A, C1_14080W_A, CIS301, C2_00560W_A, C2_00620C_A, C2_00630C_A, C2_00750W_A, C2_00860C_A, C2_00890W_A, C2_01040W_A, C2_01260W_A, C2_01440C_A, C2_01460C_A, C2_01540W_A, C2_01630W_A, C2_01740C_A, C2_01870C_A, C2_01910W_A, C2_02080W_A, C2_02110C_A, C2_02130C_A, C2_02150C_A, C2_02220C_A,
C2_02230C_A, C2_02530W_A, C2_02580W_A, BNA32, C2_02650C_A, C2_02750C_A, C2_02790C_A, C2_02820C_A, C2_02910W_A, BNA31, C2_03420C_A, MNN42, MNN41, C2_04090W_A, C2_04110W_A, CIS303, C2_04400W_A, C2_04410W_A, C2_04430W_A, C2_04450W_A, C2_05080C_A, C2_05290C_A, C2_05420C_A, C2_05600W_A, C2_05900W_A,
C2_05990C_A, C2_06040C_A, C2_06090W_A, C2_06140C_A, C2_06400C_A, C2_06710W_A, C2_06790W_A, C2_06890C_A, C2_06980W_A, C2_06990W_A, C2_07240C_A, C2_07250C_A, C2_07270W_A, C2_07440C_A, C2_07530C_A, C2_07580W_A, C2_07790C_A, C2_07840W_A, C2_07860W_A, C2_07870C_A, C2_08170W_A, C2_08460C_A, C2_08510W_A, C2_08580W_A, C2_08660C_A,
RPN12, C2_09030W_A, C2_09070C_A, C2_09330C_A, C2_09480W_A, C2_09600C_A, C2_09810C_A, C2_09830C_A, C2_09850C_A, C2_10000C_A, C2_10070W_A, ECS1, C2_10300C_A, C2_10630W_A, C2_10730W_A, C2_10800W_A, C2_10820C_A, C3_00010C_A, C3_00030C_A, C3_00400C_A, C3_00440W_A, C3_00910W_A, C3_01050C_A, C3_01060W_A, C3_01130C_A,
C3_01230C_A, C3_01310W_A, C3_01790C_A, C3_02010C_A, C3_02070C_A, C3_02340W_A, C3_02360C_A, C3_02570W_A, C3_02750W_A, C3_02870C_A, C3_02900W_A, C3_03130C_A, C3_03210W_A, C3_03370C_A, C3_03380W_A, C3_03470W_A, C3_03530W_A, C3_03570C_A, C3_03690W_A, C3_03980C_A, C3_04040W_A, C3_04100W_A, C3_04150W_A, C3_04170W_A, C3_04210W_A,
C3_04330C_A, C3_04350C_A, C3_04440C_A, C3_04630W_A, C3_04650W_A, C3_04840C_A, C3_05080W_A, C3_05640W_A, C3_05660C_A, C3_05840W_A, C3_06040W_A, C3_06110C_A, C3_06260C_A, C3_06660C_A, C3_06730W_A, IML3, C3_07070C_A, C3_07100C_A, C3_07240W_A, C3_07590W_A, C3_07650C_A, RAD4, C3_07760C_A, C4_00080C_A, C4_00190W_A,
C4_00290C_A, C4_00640W_A, C4_00700C_A, C4_00850C_A, C4_00860C_A, SMF11, C4_01090C_A, C4_01120C_A, C4_01220C_A, C4_01340W_A, C4_01420W_A, C4_01430C_A, C4_01470W_A, C4_01580C_A, C4_01590C_A, C4_01600C_A, C4_01610C_A, C4_01620C_A, C4_01630C_A, C4_01640C_A, TAP42, ATG11, C4_02150C_A, C4_02190C_A, C4_02200C_A,
C4_02330C_A, C4_02340W_A, PRE7, C4_02660W_A, C4_02670W_A, C4_02700W_A, C4_02720C_A, C4_02820W_A, C4_02960W_A, C4_03150W_A, C4_03160C_A, C4_03230C_A, C4_03310C_A, C4_03490C_A, C4_03530W_A, C4_03710C_A, C4_03760W_A, C4_04140W_A, C4_04190C_A, C4_04200C_A, C4_04270W_A, C4_04360W_A, SAK1, C4_04490C_A, C4_04950W_A,
C4_05360C_A, C4_05800C_A, C4_05820W_A, C4_05830W_A, C4_05870C_A, C4_05980C_A, C4_06040W_A, C4_06150C_A, C4_06160W_A, C4_06180C_A, C4_06220C_A, C4_06360C_A, C4_06620C_A, C4_06670W_A, C4_06940C_A, C4_06950W_A, C4_06960W_A, MNN46, C4_07000W_A, C4_07020C_A, C4_07040W_A, BRR2, C4_07260W_A, C5_00140C_A, C5_00330C_A,
C5_00530W_A, DNF2, C5_00580W_A, C5_00600C_A, C5_01030W_A, C5_01040W_A, C5_01150C_A, C5_01160C_A, C5_01260W_A, C5_01990W_A, C5_02200W_A, C5_02310C_A, C5_02800C_A, C5_03440W_A, C5_03450W_A, C5_03460C_A, C5_03470C_A, C5_03510C_A, C5_03520W_A, C5_03650C_A, C5_03690W_A, C5_03710C_A, C5_03730W_A, C5_03740W_A, C5_03770C_A,
C5_03880C_A, C5_04140W_A, C5_04320C_A, C5_04470C_A, C5_04690C_A, C5_04940W_A, C5_04980W_A, C5_05140W_A, C5_05180W_A, C5_05240C_A, C6_00220C_A, C6_00630W_A, C6_00690W_A, C6_00730W_A, C6_00930C_A, C6_01400W_A, C6_01520W_A, GBU1, C6_01810W_A, C6_01940W_A, CMI1, C6_02110W_A, C6_02180W_A, C6_02390W_A, C6_02400W_A,
C6_02420W_A, C6_02660C_A, C6_02720C_A, C6_02900C_A, C6_02950C_A, C6_03240W_A, C6_03260W_A, C6_03280W_A, C6_03320W_A, C6_03330C_A, C6_03540W_A, C6_03570W_A, C6_03600C_A, C6_03620C_A, C6_03780C_A, C6_03800C_A, C6_04070C_A, C6_04230W_A, C6_04510C_A, C7_00210C_A, C7_00240W_A, C7_00310C_A, C7_00350C_A, C7_00430W_A, C7_00460W_A,
C7_00630C_A, C7_00770W_A, C7_00850W_A, GDA100, C7_00880C_A, C7_01010W_A, C7_01040C_A, C7_01060W_A, C7_01170C_A, MDM12, C7_01260W_A, C7_01280C_A, C7_01430C_A, C7_01440W_A, C7_01480W_A, COE2, C7_01670W_A, C7_02000C_A, C7_02010C_A, C7_02130W_A, C7_02140W_A, C7_02160W_A, C7_02260W_A, C7_02280W_A, C7_02290W_A,
C7_02310C_A, C7_02360W_A, C7_02420C_A, DOA10, C7_02920W_A, C7_03140W_A, C7_03230C_A, C7_03460W_A, C7_03470W_A, C7_03680W_A, C7_03780C_A, C7_03820C_A, C7_04060W_A, C7_04150W_A, C7_04160W_A, CAG1, CAN1, CAS4, CAT1, CAT8, CCH1, CDC53, CEK2, CFL2, CFL4,
CFL5, CHA1, CHS7, CHT4, CIP1, CM_00230W, CM_00240W, CM_00250W, COB, COX1, CPA1, CPA2, CPY1, CR_00010C_A, CR_00270C_A, CR_00380W_A, CR_00430C_A, CR_00470W_A, CR_00530W_A, CR_00650W_A, CR_01080W_A, CR_01220W_A, CR_01340W_A, CR_01380W_A, CR_01530C_A,
CR_01630C_A, ACU1, CR_01810C_A, BIO3, CR_02060W_A, CR_02320W_A, CR_02340W_A, CR_02440W_A, CR_02630C_A, CR_02660C_A, CR_02780W_A, ATG13, CR_02940C_A, CR_03220C_A, CR_03300C_A, CR_03480W_A, CR_03510W_A, CR_03580C_A, CR_03660C_A, CR_03960C_A, RON1, CR_04500C_A, CR_04610C_A, CR_04620C_A, CR_04880W_A,
CR_04970C_A, CIS305, CIS304, CR_05350W_A, CR_05370W_A, CR_05470C_A, CR_05580C_A, CR_05800C_A, CR_06020W_A, CR_06100C_A, CR_06190C_A, CR_06200C_A, CR_06210C_A, CR_06220C_A, CR_06310W_A, CR_06500C_A, CR_06510W_A, CR_06550C_A, CR_06580W_A, CR_06620W_A, CR_06630W_A, CR_06850C_A, CR_06980W_A, CR_07250C_A, CR_07260C_A,
CR_07300W_A, CR_07540C_A, CR_07700W_A, CR_07740W_A, CR_07780W_A, CR_07820W_A, CR_07910C_A, CR_07940W_A, CR_08000C_A, CR_08080W_A, CR_08140W_A, CR_08200C_A, CR_08260C_A, CR_08270W_A, CR_08310C_A, CR_08380C_A, CR_08720W_A, CR_08740W_A, CR_08830W_A, CR_08880C_A, CR_09100C_A, CR_09350C_A, CR_09390C_A, CR_09610C_A, CR_09700W_A,
CR_09940W_A, CR_10120C_A, CR_10180W_A, CR_10440W_A, CR_10460W_A, CR_10630W_A, CSP1, CSR1, CST5, CTN1, CTN3, CYB2, DAC1, DAL4, DAL52, DAL7, DAL8, DAL9, DAO2, DCC1, DDC1, DEM1, DLD1, DLD2, DLH1,
DUR3, DUR32, DUR35, ECM15, ECM17, ECM29, ECM42, ELC1, EST3, FAA2, FAR1, FAV3, FCY23, FDH1, FGR10, FGR12, FGR2, FGR28, FGR43, FGR46, FIG1, FMA1, FMO1, FMP45, FRE3,
FRE9, FRP1, FTH1, FUR4, GAL102, GDT1, GLG2, GPT1, GRE2, GRX1, GSL1, GST1, GST3, GTT13, HAK1, HAM1, HAP3, HEX1, HGT14, HGT19, HIS1, HIS3, HIS4, HIS5, HIS7,
HNM4, HOL2, HOM2, HOM6, HPD1, HSM3, HSP30, HSP31, HST6, HXT5, ICL1, IFA21, IFA4, IFF6, IFF8, ILV2, IME2, INO1, IRA2, ITS1, ITS2, JEN1, JEN2, KSP1, LDG3,
LEU42, LIG1, LIP2, LIP3, LIP4, LIP7, LIP9, LPG20, LYP1, LYS1, LYS143, LYS2, LYS22, LYS5, LYS9, MDN1, MDS3, MEC1, MET1, MET10, MET14, MET3, MFA1, MIS12, MLH1,
MMS22, MNN45, MOH1, MRV2, MRV8, MTG1, MTLA2, MXR1, NAD1, NAD2, NAD5, NAG1, NAG3, NAG4, NAM7, NIT3, NPL4, OAC1, OP4, OPT5, OPT7, OYE22, OYE23, PBR1, PCL5,
PEX11, PEX17, PGA17, PGA19, PGA22, PGA27, PGA28, PGA30, PGA31, PGA37, PGA39, PGA41, PGA42, PGA46, PGA60, PGA7, PHO100, PHO89, PMM1, PNG2, POX18, PRA1, PRC2, PRE8, PRM9,
PRO2, PRP22, PRP8, PRX1, PRY1, PSO2, PST2, PTR2, PYC2, RAD18, RAD3, RAD7, RBR1, RBR2, RBT5, RDN18, RDN25, RDN5, RDN58, REV3, RME1, RNR3, RNY11, RPR1, RRNL,
RRNS, RTA3, RTT101, SAC6, SAP10, SAP30, SAP4, SAP6, SAP7, SCR1, SCW4, SEN1, SFC1, SGE1, SNR52, SNR6, SOD3, SOU1, SPE2, SPO1, SPO11, SPO72, SPR1, SPR28, SPR3,
SPS20, SRB8, SSP96, SST2, SSU1, STB5, STE18, STE23, STE3, STN1, STR2, SUA72, SUL2, TAR1, TEL1, TES1, TES15, THI20, THI4, TIM9, TNA1, TOK1, TPO2, TRA1, TRP4,
TRP5, TRX2, TRY4, TRY6, TSC11, UGA1, UGT51C1, UME7, VAS1, VPS13, VPS15, VPS70, XUT1, YHB4, YMC2, ZCF17, ZCF19, ZCF22, ZCF30, ZCF5, ZCF6, ZNC1, ZRT101, tA(AGC)1, tA(AGC)3,
tA(AGC)4, tA(AGC)5, tA(AGC)7, tA(UGC)1, tA(UGC)2, tC(GCA)1, tC(GCA)2, tD(GUC)3, tD(GUC)5, tE(CUC)1, tE(UUC)1, tE(UUC)5, tE(UUC)6, tF(GAA)1, tF(GAA)2, tF(GAA)3, tF(GAA)4, tF(GAA)5, tG(CCC)1, tG(GCC)1, tG(GCC)2, tG(GCC)3, tG(GCC)4, tG(GCC)5, tG(GCC)6,
tG(UCC)1, tG(UCC)2, tH(GUG)1, tH(GUG)3, tI(AAU)1, tI(AAU)2, tI(AAU)3, tI(AAU)4, tI(AAU)5, tI(UAU)1, tK(CUU)1, tK(CUU)2, tK(UUU)1, tK(UUU)2, tK(UUU)3, tK(UUU)5, tL(AAG)1, tL(AAG)2, tL(CAA)1, tL(CAA)2, tL(CAA)3, tL(CAA)4, tL(CAA)5, tL(CAA)6, tL(UAA)1,
tL(UAA)2, tL(UAA)3, tL(UAA)4, tL(UAA)5, tM(CAU)2, tM(CAU)3, tN(GUU)1, tN(GUU)2, tN(GUU)3, tN(GUU)4, tP(AGG)1, tP(UGG)1, tP(UGG)2, tP(UGG)3, tP(UGG)4, tP(UGG)5, tQ(CUG)1, tQ(UUG)1, tQ(UUG)3, tQ(UUG)4, tQ(UUG)5, tR(ACG)1, tR(ACG)2, tR(CCG)1, tR(UCU)1,
tR(UCU)2, tS(AGA)1, tS(AGA)2, tS(AGA)3, tS(AGA)4, tS(CAG)1, tS(CGA)1, tS(GCU)1, tS(GCU)2, tS(UGA)1, tS(UGA)2, tS(UGA)3, tT(AGU)1, tT(UGU)1, tT(UGU)2, tV(AAC)3, tV(AAC)4, tV(AAC)5, tV(AAC)6, tW(CCA)1, tW(CCA)2, tY(GUA)1, tY(GUA)2, tY(GUA)3, tY(GUA)4

RNA-seq analysis - WT vs TF Under-expression (indirect evidence; PMID 29590106). Strain CaLC5012. Condition: Grown in YPD medium at 30 ºC until mid-log phase (approximately 4 hours) in the presence of  20 μg/mL of doxycycline. Transcription factor promotor switch to tetO in the presence of doxycycline. Genes negatively regulated (1501):
AAP1, AAT22, ABP140, ACO2, ADE4, ADR1, AFG1, AFG3, AGC1, AGP3, AKL1, ALD6, ALG11, ALR1, ALS1, ALS3, ALS5, AOX1, APN2, ARG1, ARG11, ARG2, ARG3, ARG4, ARG5,6,
ARG8, ARO3, ARO4, ARO7, ARO8, ARO80, ARO9, ARV1, ASR1, ASR3, ATF1, ATO5, ATP7, ATS1, AUT7, BAT22, BCK1, BEM2, BGL22, BIO32, BLM3, BMS1, BMT3, BMT7, BTA1,
BUD16, BUD21, BUD22, BUD23, BUL1, BUL4, C1_00190C_A, C1_00410C_A, C1_00540C_A, C1_00570C_A, C1_00700W_A, C1_00830W_A, C1_00860W_A, C1_01040W_A, C1_01150C_A, C1_01160C_A, C1_01180C_A, C1_01610C_A, C1_01620C_A, C1_01720C_A, C1_01970W_A, C1_02090C_A, C1_02270C_A, C1_02290C_A, C1_02430C_A,
C1_02450C_A, C1_02500W_A, PMP5, C1_02900C_A, C1_02970W_A, C1_03050W_A, C1_03260W_A, C1_03280W_A, C1_03330C_A, C1_03470C_A, C1_03580W_A, C1_03840W_A, C1_03870C_A, CIS308, C1_03990W_A, IFD1, C1_04040C_A, C1_04270C_A, C1_04350C_A, C1_04370C_A, C1_04510W_A, C1_04530C_A, C1_04600C_A, REC8, C1_04710C_A,
C1_04720W_A, C1_04800C_A, C1_04930C_A, C1_04940C_A, C1_04970W_A, C1_05210C_A, C1_05220C_A, C1_05230W_A, C1_05330C_A, C1_05360C_A, C1_05380C_A, C1_05400C_A, C1_05480C_A, C1_05650W_A, C1_05690C_A, C1_05730W_A, C1_05750C_A, C1_05800C_A, C1_05890W_A, C1_05920W_A, C1_05970W_A, C1_05980W_A, C1_05990C_A, C1_06000W_A, C1_06070W_A,
C1_06220C_A, C1_06300W_A, C1_06310W_A, C1_06340W_A, C1_06430C_A, C1_06440C_A, C1_06540C_A, C1_06760C_A, C1_06770W_A, C1_06800W_A, C1_06820W_A, C1_06910C_A, C1_07050C_A, C1_07130C_A, C1_07150W_A, C1_07220W_A, C1_07570C_A, C1_07610C_A, C1_07640C_A, C1_07660W_A, C1_07790C_A, C1_07940W_A, C1_07950C_A, C1_07960W_A, C1_08630W_A,
C1_08840W_A, C1_08920W_A, C1_08960W_A, C1_08970W_A, C1_09040C_A, C1_09300C_A, C1_09310C_A, C1_09340C_A, C1_09390W_A, C1_09500W_A, C1_09540W_A, C1_09550W_A, C1_09560C_A, C1_09570W_A, C1_09710C_A, C1_09790C_A, C1_09840C_A, C1_09980C_A, HNV1, C1_10060C_A, C1_10110W_A, C1_10130W_A, C1_10140C_A, C1_10170W_A, C1_10200C_A,
C1_10240C_A, C1_10250C_A, C1_10440W_A, C1_10510W_A, C1_10520W_A, C1_10570C_A, C1_10590W_A, C1_10730W_A, C1_10850W_A, C1_10880W_A, C1_10950C_A, C1_10970W_A, C1_10980W_A, C1_11150W_A, C1_11180C_A, C1_11370C_A, C1_11410C_A, C1_11510C_A, C1_11560C_A, C1_11690W_A, CIS312, C1_11780W_A, C1_11790W_A, C1_11880W_A, C1_11890W_A,
